Enzyme: CRK
Organism: Homo sapiens
Modification: phosphorylation
Protein name: Adapter molecule crk

Substrates and sites (the sources may list a subunit or partner of the modifying enzyme):
- PTK2: Tyr397 [HPRD, KEA, SIGNOR; PMID 11314030, 12370821, 17016520, 20068231, 7509446, 7529876, 11602246]